Text mining of the figure suggests these Homo sapiens genes: RHO, PTPN14, SAV1, MST1, LATS1, LATS2, NF2, VGLL4, TEAD1, TEAD2, TEAD4, TEAD3, AMOT

Caption: When the Hippo pathway is activated, MST1/2 in complex with SAV1 phosphorylate and activate LATS1/2 and MOB1. When activated, LATS1/2 phosphorylates YAP/TAZ, the primary effectors of the Hippo pathway. When phosphorylated, YAP/TAZ are sequestered in the cytoplasm or degraded. When YAP/TAZ are dephosphorylated, they translocate to the nucleus where they interact with TEAD1-4 to induce transcription and promote cell proliferation and inhibit apoptosis. Arrows and blunt ends indicate activation and inhibition, respectively.
Paper: Disease implications of the Hippo/YAP pathway. Steven W Plouffe, et al. Trends Mol Med. ;21(4):212-222. PMC4385444, Figure 1
Pathway figure: Disease implications of the Hippo/YAP pathway
